Relations of Homo sapiens DUXAP10 in Comparative Toxicogenomics Database, through Pathway Commons
Gene-to-gene relations here were derived automatically, often by joining two papers through a shared chemical. They need not mean that one gene acts on the other.

DUXAP10 controls expression of GLI1 [PMID 34373904]; PTCH2 [PMID 34373904]; SHH [PMID 34373904].
DUXAP10 is affected by atrazine [PMID 22378314]; benzo[a]pyrene [PMID 30157460]; bisphenol A [PMID 31715268]; cadmium atom [PMID 34373904]; crocidolite asbestos [PMID 29523930]; methylparaben [PMID 31745603]; thapsigargin [PMID 22378314]; titanium dioxide [PMID 34973136]; tunicamycin [PMID 22378314].